MNXR120206: reaction in the MetaNetX namespace

Reaction: 12a-deshydroxy-desmethylanthrotainin (MNXM1368210) + H(+) (MNXM1) + a soluble [acyl-carrier protein] (MNXM740695) = a 4-(3-acetyl-2,5,7,10-tetrahydroxy-4-oxo-3-hydroanthracen-2-yl)-3-oxobutanamyl-[acp] (MNXM147812)
Mass and charge balanced.

The same reaction in each source database:
- MetaCyc RXN-16578: a 4-(3-acetyl-2,5,7,10-tetrahydroxy-4-oxo-3-hydroanthracen-2-yl)-3-oxobutanamyl-[acp] => 12a-deshydroxy-desmethylanthrotainin + a soluble [acyl-carrier protein] + H+
